WD repeat-containing and planar cell polarity effector protein
KEGG ortholog K22863
Symbol: WDPCP, CPLANE5

## Diseases
* Bardet-Biedl syndrome (H00418)
* Congenital heart defects, hamartomas of tongue, and polysyndactyly (H02455)

## Functional classification
* KEGG Orthology (KO) > Brite Hierarchies > Protein families: signaling and cellular processes > Cilium and associated proteins
* Cilium and associated proteins > Primary cilia and associated proteins > Ciliogenesis and planar polarity effectors (CPLANE) complex

## Genes in model organisms
* Homo sapiens (human): WDPCP
* Mus musculus (house mouse): Wdpcp
* Drosophila melanogaster (fruit fly): frtz
* Rattus norvegicus (rat): Wdpcp
* Danio rerio (zebrafish): wdpcp

## References
* Toriyama M et al. The ciliopathy-associated CPLANE proteins direct basal body recruitment of intraflagellar transport machinery. Nat Genet 48:648-56 (2016) doi:10.1038/ng.3558
